Ortholog: Rap guanine nucleotide exchange factor 2
KEGG ortholog K08018
Symbol: RAPGEF2, PDZGEF1

## Pathways
* MAPK signaling pathway (map04010)
* Rap1 signaling pathway (map04015)
* IgSF CAM signaling (map04517)
* Tight junction (map04530)

## Diseases
* Familial adult myoclonic epilepsy (H02213)

## Genes in model organisms
* Homo sapiens (human): RAPGEF2
* Mus musculus (house mouse): Rapgef2
* Drosophila melanogaster (fruit fly): PDZ-GEF
* Caenorhabditis elegans (nematode): pxf-1
* Rattus norvegicus (rat): Rapgef2
* Danio rerio (zebrafish): rapgef2b, rapgef2a

## References
* Kuiperij HB et al. Characterisation of PDZ-GEFs, a family of guanine nucleotide exchange factors specific for Rap1 and Rap2. Biochim Biophys Acta 1593:141-9 (2003) doi:10.1016/S0167-4889(02)00365-8
* de Rooij J et al. PDZ-GEF1, a guanine nucleotide exchange factor specific for Rap1 and Rap2. J Biol Chem 274:38125-30 (1999) doi:10.1074/jbc.274.53.38125
